Type: protein
Organism: Homo sapiens

Curated causal relations that act on it:
TNF (Tumor necrosis factor) up-regulates the activity of [this protein] (indirect).
  Evidence (PMID 26112872; Mus musculus, cerebral cortical neuron): TNF-α increases Na(+) currents by accelerating the channel activation as well as increasing the expression of VGSCs in a mechanism dependent upon NF-κB and p38 MAPK signal pathways in CNS neurons. TNF-α increased Na(+) currents by accelerating the activation of VGSCs. The threshold for action potential (AP) was decreased and firing rate were increased. VGSCs were up-regulated at both the mRNA and protein levels.

FYN (Tyrosine-protein kinase Fyn) up-regulates the activity of [this protein] by phosphorylation.
  Evidence (PMID 29790812; Homo sapiens): Our results demonstrate Fyn -mediated upregulation of Nav1.7 protein expression and tyrosine phosphorylation and identify two tyrosine residues within the DIII-DIV linker (L3) as Fyn phosphorylation sites.

AR (Androgen receptor) increases the expression of [this protein] by transcriptional regulation.
  Evidence (PMID 24493753; Mus musculus): In neuroblastoma ND7 cells, a nuclear interaction between the developmentally regulated transcription factor Brn-3a and AR resulted in a complex which bound to multiple elements within the promoter region of [this protein] (Nav1.7) and upregulated channel expression.

NGF (Beta-nerve growth factor) increases the expression of [this protein] by transcriptional regulation (indirect).
  Evidence (PMID 24493753; Rattus norvegicus, Mat-Ly-Lu cell): Long-term (more than 24 h) treatment with nerve growth factor (NGF) upregulated Nav1.7 functional expression in the strongly metastatic MAT-LyLu rat PCa cell line; acute application had no effect

POU4F1 (POU domain, class 4, transcription factor 1) increases the expression of [this protein] by transcriptional regulation (indirect).
  Evidence (PMID 24493753; Mus musculus, neuroblastoma cell): In neuroblastoma ND7 cells, a nuclear interaction between the developmentally regulated transcription factor Brn-3a and AR resulted in a complex which bound to multiple elements within the promoter region of [this protein] (Nav1.7) and upregulated channel expression.

TNF (Tumor necrosis factor) increases the expression of [this protein] by transcriptional regulation (indirect).
  Evidence (PMID 26112872; Mus musculus, cerebral cortical neuron): TNF-α increases Na(+) currents by accelerating the channel activation as well as increasing the expression of VGSCs in a mechanism dependent upon NF-κB and p38 MAPK signal pathways in CNS neurons. TNF-α increased Na(+) currents by accelerating the activation of VGSCs. The threshold for action potential (AP) was decreased and firing rate were increased. VGSCs were up-regulated at both the mRNA and protein levels.

FGF11 (Fibroblast growth factor 11) down-regulates the activity of [this protein] by binding.
  Evidence (PMID 20679355; Homo sapiens, neuron): Sodium channel fast inactivation is modulated by alpha subunit interaction with a family of cytoplasmic proteins termed fibroblast growth factor homologous factors (FHFs). In this paper, we report that all A-type FHFs exert rapid onset long-term inactivation on Nav1.6 and other sodium channels.

FGF12 (Fibroblast growth factor 12) down-regulates the activity of [this protein] by binding.
  Evidence (PMID 20679355; Homo sapiens, neuron): Sodium channel fast inactivation is modulated by alpha subunit interaction with a family of cytoplasmic proteins termed fibroblast growth factor homologous factors (FHFs). In this paper, we report that all A-type FHFs exert rapid onset long-term inactivation on Nav1.6 and other sodium channels.

FGF13 (Fibroblast growth factor 13) down-regulates the activity of [this protein] by binding.
  Evidence (PMID 20679355; Homo sapiens, neuron): Sodium channel fast inactivation is modulated by alpha subunit interaction with a family of cytoplasmic proteins termed fibroblast growth factor homologous factors (FHFs). In this paper, we report that all A-type FHFs exert rapid onset long-term inactivation on Nav1.6 and other sodium channels.

FGF14 (Fibroblast growth factor 14) down-regulates the activity of [this protein] by binding.
  Evidence (PMID 20679355; Homo sapiens, neuron): Sodium channel fast inactivation is modulated by alpha subunit interaction with a family of cytoplasmic proteins termed fibroblast growth factor homologous factors (FHFs). In this paper, we report that all A-type FHFs exert rapid onset long-term inactivation on Nav1.6 and other sodium channels.

ESR1 (Estrogen receptor) represses the expression of [this protein] by transcriptional regulation (indirect).
  Evidence (PMID 22169964; Mus musculus, neuron, spinal ganglion): 17β-Estradiol regulates the gene expression of voltage-gated sodium channels. . In this study, we investigate the mRNA expressions of Nav channel subtypes mediated differentially by the ERs in the DRGs of wild-type (WT) and estrogen receptor knockout (αERKO and βERKO) mice. In the present study, by means of quantitative real-time PCR, we found that the expressions of Nav1.1, Nav1.7, Nav1.8, and Nav1.9 subtypes were elevated in αERKO and βERKO mice

ESR2 (Estrogen receptor beta) represses the expression of [this protein] by transcriptional regulation (indirect).
  Evidence (PMID 22169964; Mus musculus, neuron, spinal ganglion): 17β-Estradiol regulates the gene expression of voltage-gated sodium channels. . In this study, we investigate the mRNA expressions of Nav channel subtypes mediated differentially by the ERs in the DRGs of wild-type (WT) and estrogen receptor knockout (αERKO and βERKO) mice. In the present study, by means of quantitative real-time PCR, we found that the expressions of Nav1.1, Nav1.7, Nav1.8, and Nav1.9 subtypes were elevated in αERKO and βERKO mice

IL10 (Interleukin-10) represses the expression of [this protein] by transcriptional regulation (indirect).
  Evidence (PMID 23357618; Rattus norvegicus): Interleukin-10 down-regulates voltage gated sodium channels in rat dorsal root ganglion neurons. Consistent with the electrophysiological results, real-time PCR and western blot revealed that IL-10 (200 pg/ml) down-regulated VGSCs in both mRNA and protein levels and reversed the up-regulation of VGSCs by TNF-α.

NEDD4L (E3 ubiquitin-protein ligase NEDD4-like) destabilizes [this protein] by ubiquitination.
  Evidence (PMID 23778145; Mus musculus, neuron): The control of Nav density at the cell membrane is crucial to ensuring normal neuronal excitability. Navs are subject to posttranslational modifications that may influence their cell membrane availability. Ubiquitylation is a key process that orchestrates the internalization and subsequent degradation or recycling of Navs. This is accomplished by ubiquitin protein ligases, such as NEDD4-2 (neuronal precursor cell expressed developmentally downregulated-4 type 2).

Regulated entity: SCN9A
Identifier: Q15858
Protein name: Sodium channel protein type 9 subunit alpha